TYMS
Type: protein
Organism: Homo sapiens
Identifier: P04818
Protein name: Thymidylate synthase

Curated causal relations that act on it:
- CHD8 (ATP-dependent chromatin remodeler CHD8) increases the expression of TYMS by transcriptional regulation.
  Evidence (PMID 19255092; Homo sapiens, HeLa cell): In order to identify CHD8 target genes, we performed a transcriptomic analysis of CHD8-depleted cells, finding out that CHD8 controls the expression of cyclin E2 (CCNE2) and thymidylate synthetase (TYMS), two genes expressed in the G1/S transition of the cell cycle. CHD8 was also able to co-activate the CCNE2 promoter in transient transfection experiments. Chromatin immunoprecipitation experiments demonstrated that CHD8 binds directly to the 5' region of both CCNE2 and TYMS genes.
- E2F1 (Transcription factor E2F1) increases the expression of TYMS by transcriptional regulation (indirect).
  Evidence (PMID 14618416; Homo sapiens, HEP-3B cell): To assess transactivating activity of E2F1/DP-1, we also analyzed expression of ten putative transcriptional targets of this complex in HCCs. Expression levels of TFDP1 and E2F1 correlated with those of seven transcriptional targets ( TYMS, DHFR, PCNA, RRM1, CCNE1, CDC2, and MYBL2) that play important roles in the G1/S transition, and down-regulation of TFDP1 inhibited growth of Hep3B cells.
- MYC (Myc proto-oncogene protein) increases the expression of TYMS by transcriptional regulation.
  Evidence (PMID 18677108; Homo sapiens): Analysis of in vivo C-MYC interactions with TS, IMPDH2 and PRPS2 genes confirmed that they are direct C-MYC targets. C-MYC depletion did not significantly affect levels of E2F1 protein reported to regulate expression of many S-phase specific genes, but resulted in the repression of several genes encoding enzymes rate-limiting for dNTP metabolism. These included thymidylate synthase (TS), inosine monophosphate dehydrogenase 2 (IMPDH2) and phosphoribosyl pyrophosphate synthetase 2 (PRPS2). C-MYC depletion also resulted in reduction in the amounts of deoxyribonucleoside triphosphates (dNTPs) and inhibition of proliferation.
- TFDP1 (Transcription factor Dp-1) increases the expression of TYMS by transcriptional regulation (indirect).
  Evidence (PMID 14618416; Homo sapiens, HEP-3B cell): To assess transactivating activity of E2F1/DP-1, we also analyzed expression of ten putative transcriptional targets of this complex in HCCs. Expression levels of TFDP1 and E2F1 correlated with those of seven transcriptional targets ( TYMS, DHFR, PCNA, RRM1, CCNE1, CDC2, and MYBL2) that play important roles in the G1/S transition, and down-regulation of TFDP1 inhibited growth of Hep3B cells.
- 2',2'-difluoro-2'-deoxyuridine (chemical) down-regulates the activity of TYMS by chemical inhibition.
  Evidence (PMID 25562513; Homo sapiens, A2780/100 cell): 2',2'-Difluoro-2'-deoxycytidine (dFdC, gemcitabine) is a cytidine analogue active against several solid tumor types, such as ovarian, pancreatic and non-small cell lung cancer. The compound has a complex mechanism of action. Because of the structural similarity of one metabolite of dFdC, dFdUMP, with the natural substrate for thymidylate synthase (TS) dUMP, we investigated whether dFdC and its deamination product 2',2'-difluoro-2'-deoxyuridine (dFdU) would inhibit TS. This study was performed using two solid tumor cell lines: the human ovarian carcinoma cell line A2780 and its dFdC-resistant variant AG6000. The specific TS inhibitor Raltitrexed (RTX) was included as a positive control. Using the in situ TS activity assay measuring the intracellular conversion of [5-(3)H]-2'-deoxyuridine or [5-(3)H]-2'-deoxycytidine to dTMP and tritiated water, it was observed that dFdC and dFdU inhibited TS.
- ICI D1694 (chemical) down-regulates TYMS by chemical inhibition.
  Evidence (Other; Homo sapiens; Selleck)
- capecitabine (chemical) down-regulates the activity of TYMS by chemical inhibition.
  Evidence (PMID 15866500; Homo sapiens): These findings suggest that the mechanism of antiproliferative toxicity of capecitabine is at least partly due to TS inhibitory activity of its active metabolite 5-fluoro-2'-deoxyuridine monophosphate (FdUMP).
- gemcitabine (chemical) down-regulates the activity of TYMS by chemical inhibition.
  Evidence (PMID 25562513; Homo sapiens, A2780/100 cell): 2',2'-Difluoro-2'-deoxycytidine (dFdC, gemcitabine) is a cytidine analogue active against several solid tumor types, such as ovarian, pancreatic and non-small cell lung cancer. The compound has a complex mechanism of action. Because of the structural similarity of one metabolite of dFdC, dFdUMP, with the natural substrate for thymidylate synthase (TS) dUMP, we investigated whether dFdC and its deamination product 2',2'-difluoro-2'-deoxyuridine (dFdU) would inhibit TS. This study was performed using two solid tumor cell lines: the human ovarian carcinoma cell line A2780 and its dFdC-resistant variant AG6000. The specific TS inhibitor Raltitrexed (RTX) was included as a positive control. Using the in situ TS activity assay measuring the intracellular conversion of [5-(3)H]-2'-deoxyuridine or [5-(3)H]-2'-deoxycytidine to dTMP and tritiated water, it was observed that dFdC and dFdU inhibited TS.
- pemetrexed (chemical) down-regulates TYMS by chemical inhibition.
  Evidence (Other; Homo sapiens; Selleck)
- pemetrexed disodium (chemical) down-regulates the activity of TYMS by chemical inhibition.
  Evidence (PMID 14596699; Homo sapiens, non-small cell lung cancer cell): Thymidylate synthase, the primary target of pemetrexed,9 is a fo-late-dependent enzyme that catalyzes the transformation of deoxyuri-dine monophosphate to deoxythymidine monophosphate. Inhibi-tion of TS results in decreased levels of thymidine, which is necessary for DNA synthesis. In addition to TS, pemetrexed inhibits DHFR, aminoimidazole carboxamide ribonucleotide formyltransferase (AICARFT), and glycinamide ribonucleotide formyltransferase (GARFT).
- pralatrexate (chemical) down-regulates the activity of TYMS by chemical inhibition.
  Evidence (PMID 23409799; Homo sapiens): Pralatrexate is a small molecule with a chemical formula C23H23N7O5 and a molecular weight of 477.48 g/mol (Box 1). It competitively inhibits dihydrofolate reductase (DHFR) and thymidylate synthase.
- YBX1 (Y-box-binding protein 1) represses the expression of TYMS by transcriptional regulation (indirect).
  Evidence (PMID 17072343; Homo sapiens, ovary cancer cell): YB-1 knockdown by siRNA upregulated 344 genes, including MDR1, thymidylate synthetase, S100 calcium binding protein and cyclin B, and downregulated 534 genes, including CXCR4, N-myc downstream regulated gene 1, E-cadherin and phospholipase C.